ramiprilat
organism not stated, Comparative Toxicogenomics Database, MeSH C052549

Interactions in context:
- ramiprilat inhibits the reaction [NPY protein affects the abundance of Potassium] (PMID 10737671)
